Alternate Carbon Metabolism in Escherichia coli O83:H1 str. NRG 857C
Subsystem of iNRG857_1313, a genome-scale metabolic model of Escherichia coli O83:H1 str. NRG 857C. It holds 174 reactions and 153 genes.

1. Alpha-amylase
   1,4-alpha-D-glucan → Maltohexaose  (cytosol)
   Genes: NRG857_09625

2. Amylomaltase (maltohexaose), EC 2.4.1.25
   Maltose + Maltohexaose → D-Glucose + Maltoheptaose  (cytosol)
   Genes: malQ

3. D-glucose O-acetyltransferase, EC 2.3.1.79
   Acetyl-CoA + D-Glucose ⇌ 6-Acetyl-D-glucose + CoA  (cytosol)
   Genes: NRG857_02170

4. Xylose isomerase, EC 5.3.1.5
   D-Glucose ⇌ D-Fructose  (cytosol)
   Genes: NRG857_17750

5. Hexokinase (D-fructose:ATP), EC 2.7.1.1, 2.7.1.4
   ATP + D-Fructose → ADP + D-Fructose 6-phosphate + H+  (cytosol)
   Genes: NRG857_01850

6. Allulose 6-phosphate epimerase, EC 5.1.3.-
   Allulose 6-phosphate ⇌ D-Fructose 6-phosphate  (cytosol)
   Genes: NRG857_20495

7. D-fructose 6-phosphate phosphatase
   D-Fructose 6-phosphate + H2O → D-Fructose + Phosphate  (cytosol)
   Genes: NRG857_03685

8. Mannose-6-phosphate isomerase, EC 5.3.1.8
   D-Mannose 6-phosphate ⇌ D-Fructose 6-phosphate  (cytosol)
   Genes: NRG857_08080

9. Mannitol-1-phosphate 5-dehydrogenase, EC 1.1.1.17
   D-Mannitol 1-phosphate + NAD+ ⇌ D-Fructose 6-phosphate + H+ + NADH  (cytosol)
   Genes: NRG857_17895

10. Sorbitol-6-phosphate dehydrogenase, EC 1.1.1.140
   NAD+ + D-Sorbitol 6-phosphate ⇌ D-Fructose 6-phosphate + H+ + NADH  (cytosol)
   Genes: NRG857_13235

11. Maltodextrin glucosidase (maltoheptaose), EC 3.2.1.20
   H2O + Maltoheptaose → D-Glucose + Maltohexaose  (cytosol)
   Genes: NRG857_01890

12. Maltodextrin glucosidase (maltohexaose), EC 3.2.1.20
   H2O + Maltohexaose → D-Glucose + Maltopentaose  (cytosol)
   Genes: NRG857_01890

13. Amylomaltase (maltopentaose), EC 2.4.1.25
   Maltose + Maltopentaose → D-Glucose + Maltohexaose  (cytosol)
   Genes: malQ

14. Maltodextrin phosphorylase (maltohexaose), EC 2.4.1.1
   Maltohexaose + Phosphate ⇌ D-Glucose 1-phosphate + Maltopentaose  (cytosol)
   Genes: NRG857_16915

15. Maltodextrin phosphorylase (maltopentaose), EC 2.4.1.1
   Maltopentaose + Phosphate ⇌ D-Glucose 1-phosphate + Maltotetraose  (cytosol)
   Genes: NRG857_16915

16. Maltodextrin phosphorylase (maltoheptaose), EC 2.4.1.1
   Maltoheptaose + Phosphate ⇌ D-Glucose 1-phosphate + Maltohexaose  (cytosol)
   Genes: NRG857_16915

17. Phosphoglucomutase, EC 5.4.2.2, 5.4.2.8, 5.4.2.5
   D-Glucose 1-phosphate ⇌ D-Glucose 6-phosphate  (cytosol)
   Genes: yqaB or NRG857_03110

18. Alpha,alpha-trehalose-phosphate synthase (UDP-forming), EC 2.4.1.15
   D-Glucose 6-phosphate + UDPglucose → H+ + Alpha,alpha'-Trehalose 6-phosphate + UDP  (cytosol)
   Genes: NRG857_09490

19. Trehalose-6-phosphate hydrolase, EC 3.2.1.93, 3.2.1.122
   H2O + Alpha,alpha'-Trehalose 6-phosphate → D-Glucose 6-phosphate + D-Glucose  (cytosol)
   Genes: NRG857_21565

20. Trehalose-phosphatase, EC 3.1.3.12
   H2O + Alpha,alpha'-Trehalose 6-phosphate → Phosphate + Trehalose  (cytosol)
   Genes: NRG857_09495

21. Alpha,alpha-trehalase, EC 3.2.1.28
   H2O + Trehalose → 2 D-Glucose  (cytosol)
   Genes: treF

22. UDPglucose--hexose-1-phosphate uridylyltransferase, EC 2.7.7.12
   Alpha-D-Galactose 1-phosphate + UDPglucose ⇌ D-Glucose 1-phosphate + UDPgalactose  (cytosol)
   Genes: NRG857_03355

23. UDPglucose 4-epimerase, EC 5.1.3.2
   UDPglucose ⇌ UDPgalactose  (cytosol)
   Genes: NRG857_03360

24. Amylomaltase (maltotetraose), EC 2.4.1.25
   Maltose + Maltotetraose → D-Glucose + Maltopentaose  (cytosol)
   Genes: malQ

25. Maltodextrin glucosidase (maltopentaose), EC 3.2.1.20, 3.2.1.74
   H2O + Maltopentaose → D-Glucose + Maltotetraose  (cytosol)
   Genes: NRG857_01890

26. Maltodextrin glucosidase (maltotetraose)
   H2O + Maltotetraose → D-Glucose + Maltotriose  (cytosol)
   Genes: NRG857_01890

27. Amylomaltase (maltotriose), EC 2.4.1.25
   Maltose + Maltotriose → D-Glucose + Maltotetraose  (cytosol)
   Genes: malQ

28. Maltodextrin glucosidase (maltotriose), EC 3.2.1.20
   H2O + Maltotriose → D-Glucose + Maltose  (cytosol)
   Genes: NRG857_01890

29. Maltose O-acetyltransferase, EC 2.3.1.79
   Acetyl-CoA + Maltose ⇌ Acetyl-maltose + CoA  (cytosol)
   Genes: NRG857_02170

30. Alpha-amylase (periplasm)
   1,4-alpha-D-glucan → Maltohexaose  (periplasm)
   Genes: malS

31. Arbutin 6-phosphate glucohydrolase, EC 3.2.1.86
   Arbutin 6-phosphate + H2O → D-Glucose 6-phosphate + Hydroquinone  (cytosol)
   Genes: NRG857_14245

32. Acetyl-CoA:acetoacetyl-CoA transferase, EC 2.8.3.9, 2.8.3.8
   Acetoacetate + Acetyl-CoA → Acetoacetyl-CoA + Acetate  (cytosol)
   Genes: NRG857_11270 and NRG857_11275

33. Arabinose-5-phosphate isomerase, EC 5.3.1.13
   D-Ribulose 5-phosphate ⇌ D-Arabinose 5-phosphate  (cytosol)
   Genes: NRG857_15855 or gutQ

34. N-acetylmuramate 6-phosphate hydrolase, EC 4.2.1.126
   N-acetylmuramate 6-phosphate + H2O → N-Acetyl-D-glucosamine 6-phosphate + D-Lactate  (cytosol)
   Genes: murQ

35. N-acetylglucosamine-6-phosphate deacetylase, EC 3.5.1.25
   N-Acetyl-D-glucosamine 6-phosphate + H2O → Acetate + D-Glucosamine 6-phosphate  (cytosol)
   Genes: nagA

36. Glucosamine-6-phosphate deaminase, EC 3.5.99.6
   D-Glucosamine 6-phosphate + H2O → D-Fructose 6-phosphate + Ammonium  (cytosol)
   Genes: nagB

37. N-acetylmannosamine 6-phosphate epimerase, EC 5.1.3.9
   N-Acetyl-D-mannosamine 6-phosphate ⇌ N-Acetyl-D-glucosamine 6-phosphate  (cytosol)
   Genes: NRG857_15955

38. N-Acetylneuraminate lyase, EC 4.1.3.3
   N-Acetylneuraminate → N-Acetyl-D-mannosamine + Pyruvate  (cytosol)
   Genes: NRG857_15965

39. N-acetyl-D-mannosamine kinase, EC 2.7.1.60
   N-Acetyl-D-mannosamine + ATP → N-Acetyl-D-mannosamine 6-phosphate + ADP + H+  (cytosol)
   Genes: NRG857_15950

40. 2-dehydro-3-deoxy-6-phosphogalactonate aldolase, EC 4.1.2.21, 4.1.2.55
   2-Dehydro-3-deoxy-D-galactonate 6-phosphate ⇌ Glyceraldehyde 3-phosphate + Pyruvate  (cytosol)
   Genes: NRG857_18395

41. Tagatose-bisphosphate aldolase, EC 4.1.2.40
   D-Tagatose 1,6-biphosphate ⇌ Dihydroxyacetone phosphate + Glyceraldehyde 3-phosphate  (cytosol)
   Genes: (NRG857_15555 and kbaY) or (NRG857_10635 and gatY)

42. Glycerol-3-phosphate dehydrogenase (NADP), EC 1.1.1.94
   Glycerol 3-phosphate + NADP+ ⇌ Dihydroxyacetone phosphate + H+ + NADPH  (cytosol)
   Genes: gpsA

43. L-fuculose 1-phosphate aldolase, EC 4.1.2.17
   L-Fuculose 1-phosphate ⇌ Dihydroxyacetone phosphate + L-Lactaldehyde  (cytosol)
   Genes: NRG857_13410 or NRG857_13715

44. Rhamnulose-1-phosphate aldolase, EC 4.1.2.19
   L-Rhamnulose 1-phosphate ⇌ Dihydroxyacetone phosphate + L-Lactaldehyde  (cytosol)
   Genes: NRG857_19475

45. Lactaldehyde dehydrogenase, EC 1.2.1.22
   H2O + L-Lactaldehyde + NAD+ → 2 H+ + L-Lactate + NADH  (cytosol)
   Genes: NRG857_07005

46. Lacaldehyde reductase (S-propane-1,2-diol forming), EC 1.1.1.77
   H+ + L-Lactaldehyde + NADH ⇌ (S)-Propane-1,2-diol + NAD+  (cytosol)
   Genes: NRG857_13710

47. Propanediol dehydratase, EC 4.2.1.28
   (S)-Propane-1,2-diol → H2O + Propanal  (cytosol)
   Genes: NRG857_10165 and NRG857_10160 and NRG857_10170

48. Aldehyde dehydrogenase (propanal, NADP)
   H2O + NADP+ + Propanal → 2 H+ + NADPH + Propionate (n-C3:0)  (cytosol)
   Genes: NRG857_17850

49. Acetate-CoA ligase (ADP-forming), EC 6.2.1.13
   ATP + CoA + Propionate (n-C3:0) → ADP + Phosphate + Propanoyl-CoA  (cytosol)
   Genes: NRG857_20380

50. 2-methylcitrate synthase, EC 2.3.3.5
   H2O + Oxaloacetate + Propanoyl-CoA → 2-Methylcitrate + CoA + H+  (cytosol)
   Genes: NRG857_01630

51. 2-methylcitrate dehydratase, EC 4.2.1.79
   2-Methylcitrate → Cis-2-Methylaconitate + H2O  (cytosol)
   Genes: prpD

52. 2-methylisocitrate dehydratase, EC 4.2.1.99
   Cis-2-Methylaconitate + H2O ⇌ Methylisocitrate  (cytosol)
   Genes: NRG857_00615

53. Methylisocitrate lyase, EC 4.1.3.30
   Methylisocitrate ⇌ Pyruvate + Succinate  (cytosol)
   Genes: prpB

54. Propanoyl-CoA: succinate CoA-transferase, EC 2.8.3.1
   Propanoyl-CoA + Succinate → Propionate (n-C3:0) + Succinyl-CoA  (cytosol)
   Genes: NRG857_14315

55. Propionate kinase, EC 2.7.2.15
   ADP + Propanoyl phosphate ⇌ ATP + Propionate (n-C3:0)  (cytosol)
   Genes: NRG857_15490

56. Methylmalonyl-CoA mutase
   Succinyl-CoA → (S)-Methylmalonyl-CoA  (cytosol)
   Genes: NRG857_14315

57. Methylmalonyl-CoA mutase, EC 5.4.99.2
   Succinyl-CoA → (R)-Methylmalonyl-CoA  (cytosol)
   Genes: NRG857_14315

58. Phosphate acetyltransferase, EC 2.3.1.8, 2.3.1.222
   Phosphate + Propanoyl-CoA → CoA + Propanoyl phosphate  (cytosol)
   Genes: NRG857_11635

59. S-Propane-1,2-diol facilitated transport
   (S)-Propane-1,2-diol [extracellular space] ⇌ (S)-Propane-1,2-diol [cytosol]
   Genes: NRG857_10145

60. Adenosine hydrolase, EC 3.2.2.8, 3.2.2.7, 3.2.2.1
   Adenosine + H2O → Adenine + D-Ribose  (cytosol)
   Genes: NRG857_00145

61. Ribokinase, EC 2.7.1.15
   ATP + D-Ribose → ADP + H+ + Alpha-D-Ribose 5-phosphate  (cytosol)
   Genes: NRG857_18685

62. Phosphopentomutase, EC 5.4.2.7, 5.4.2.2
   Alpha-D-Ribose 1-phosphate ⇌ Alpha-D-Ribose 5-phosphate  (cytosol)
   Genes: NRG857_16730 or NRG857_22165

63. Ribose 5-phosphate phosphatase
   H2O + Alpha-D-Ribose 5-phosphate → Phosphate + D-Ribose  (cytosol)
   Genes: NRG857_03685

64. Alcohol dehydrogenase (glycerol), EC 1.1.1.72, 1.1.1.21
   D-Glyceraldehyde + H+ + NADH ⇌ Glycerol + NAD+  (cytosol)
   Genes: NRG857_01685

65. Glycerol dehydrogenase, EC 1.1.1.6
   Glycerol + NAD+ → Dihydroxyacetone + H+ + NADH  (cytosol)
   Genes: gldA

66. Dihydroxyacetone phosphotransferase, EC 2.7.1.121
   Dihydroxyacetone + Phosphoenolpyruvate → Dihydroxyacetone phosphate + Pyruvate  (cytosol)
   Genes: NRG857_06150 and NRG857_06145 and NRG857_06140 and NRG857_12110 and NRG857_12115

67. Glycerol kinase, EC 2.7.1.30
   ATP + Glycerol → ADP + Glycerol 3-phosphate + H+  (cytosol)
   Genes: glpK

68. Glycerol-3-phosphatase, EC 3.1.3.2, 3.1.3.21
   Glycerol 3-phosphate + H2O → Glycerol + Phosphate  (cytosol)
   Genes: NRG857_03685

69. Aldehyde dehydrogenase (butanal, NAD)
   Butanal + H2O + NAD+ → Butyrate (n-C4:0) + 2 H+ + NADH  (cytosol)

70. Acetyl-CoA:butyrate-CoA transferase, EC 2.8.3.8
   Acetyl-CoA + Butyrate (n-C4:0) → Acetate + Butanoyl-CoA  (cytosol)
   Genes: NRG857_11270 and NRG857_11275

71. Allose kinase, EC 2.7.1.55
   D-Allose + ATP → ADP + D-Allose 6-phosphate + H+  (cytosol)
   Genes: NRG857_20490

72. Allose 6-phosphate isomerase, EC 5.3.1.6
   D-Allose 6-phosphate ⇌ Allulose 6-phosphate  (cytosol)
   Genes: NRG857_20520

73. Allantoate amidohydrolase, EC 3.5.3.9
   Allantoate + 2 H2O + 2 H+ → CO2 + 2 Ammonium + (-)-Ureidoglycolate  (cytosol)
   Genes: NRG857_02440

74. Ureidoglycolate dehydrogenase, EC 1.1.1.154, 1.1.1.350
   NAD+ + (-)-Ureidoglycolate → H+ + NADH + Oxalureate  (cytosol)
   Genes: NRG857_02445

75. Altronate hydrolase, EC 4.2.1.7
   D-Altronate → 2-Dehydro-3-deoxy-D-gluconate + H2O  (cytosol)
   Genes: NRG857_15385

76. 2-dehydro-3-deoxygluconokinase, EC 2.7.1.45, 2.7.1.178
   2-Dehydro-3-deoxy-D-gluconate + ATP → 2-Dehydro-3-deoxy-D-gluconate 6-phosphate + ADP + H+  (cytosol)
   Genes: NRG857_17520

77. L-ascorbate 6-phosphate lactonase, EC 3.1.1.-
   L-ascorbate-6-phosphate + H2O → 3-keto-L-gulonate-6-phosphate + H+  (cytosol)
   Genes: NRG857_21305

78. 3-keto-L-gulonate 6-phosphate decarboxylase, EC 4.1.1.85
   3-keto-L-gulonate-6-phosphate + H+ → CO2 + L-Xylulose 5-phosphate  (cytosol)
   Genes: ulaD or sgbH

79. L-xylulose 5-phosphate 3-epimerase, EC 5.-.-.-, 5.1.3.22
   L-Xylulose 5-phosphate → L-Ribulose 5-phosphate  (cytosol)
   Genes: NRG857_21330

80. L-ribulose-phosphate 4-epimerase, EC 5.1.3.4
   L-Ribulose 5-phosphate ⇌ D-Xylulose 5-phosphate  (cytosol)
   Genes: sgaE or sgbE or araD

81. Diacetylchitobiose-6-phosphate hydrolase
   Diacetylchitobiose-6-phosphate + H2O → N-Acetyl-D-glucosamine 6-phosphate + N-Acetyl-D-glucosamine  (cytosol)
   Genes: NRG857_08685

82. Cytidine hydrolase, EC 3.2.2.3, 3.2.2.8
   Cytidine + H2O → Cytosine + D-Ribose  (cytosol)
   Genes: rihB or rihA or NRG857_00145

83. 2,3-diaminopropionate amonnia lyase, EC 4.3.1.15
   2,3-diaminopropionate + H2O → 2 Ammonium + Pyruvate  (cytosol)
   Genes: NRG857_14090

84. Dihydropteridine reductase, EC 1.5.1.34
   6,7-Dihydropteridine + 3 H+ + NADPH → NADP+ + 5,6,7,8-tetrahydropteridine  (cytosol)
   Genes: NRG857_02600 Closed in the default model.

85. 2,5-diketo-D-gluconate reductase
   2,5-diketo-D-gluconate + H+ + NADPH → 2-Dehydro-L-gulonate + NADP+  (cytosol)
   Genes: dkgB or dkgA

86. 2-Dehydro-L-gulonate reductase to gluconate (NADH)
   2-Dehydro-L-gulonate + H+ + NADH → D-Gluconate + NAD+  (cytosol)
   Genes: NRG857_17690

87. 5-dehydro-D-gluconate reductase, EC 1.1.1.69
   5-Dehydro-D-gluconate + H+ + NADPH ⇌ D-Gluconate + NADP+  (cytosol)
   Genes: NRG857_21695

88. Gluconokinase, EC 2.7.1.12
   ATP + D-Gluconate → 6-Phospho-D-gluconate + ADP + H+  (cytosol)
   Genes: idnK or gntK

89. 2-Dehydro-L-gulonate reductase to gluconate (NADPH)
   2-Dehydro-L-gulonate + H+ + NADPH → D-Gluconate + NADP+  (cytosol)
   Genes: NRG857_17690

90. 2-dehydro-L-gulonate reductase (NADH)
   2-Dehydro-L-gulonate + H+ + NADH → L-Idonate + NAD+  (cytosol)
   Genes: NRG857_17690

91. L-idonate 5-dehydrogenase, EC 1.1.1.264, 1.1.1.366
   5-Dehydro-D-gluconate + H+ + NADH ⇌ L-Idonate + NAD+  (cytosol)
   Genes: NRG857_21700

92. 2-dehydro-L-gulonate reductase (NADPH)
   2-Dehydro-L-gulonate + H+ + NADPH → L-Idonate + NADP+  (cytosol)
   Genes: NRG857_17690

93. 2,5-diketo-D-gluconate reductase (NADH)
   2,5-diketo-D-gluconate + H+ + NADH → 5-Dehydro-D-gluconate + NAD+  (cytosol)
   Genes: NRG857_17690

94. L-indonate 5-dehydrogenase (NADP), EC 1.1.1.264
   5-Dehydro-D-gluconate + H+ + NADPH → L-Idonate + NADP+  (cytosol)
   Genes: NRG857_21700

95. 2,5-diketo-D-gluconate reductase (NADPH), EC 1.1.1.215
   2,5-diketo-D-gluconate + H+ + NADPH → 5-Dehydro-D-gluconate + NADP+  (cytosol)
   Genes: NRG857_17690

96. Dihydropteridine reductase (NADH), EC 1.5.1.34
   6,7-Dihydropteridine + 3 H+ + NADH → NAD+ + 5,6,7,8-tetrahydropteridine  (cytosol)
   Genes: NRG857_02600 Closed in the default model.

97. L-arabinose isomerase, EC 5.3.1.4, 5.3.1.5
   L-Arabinose ⇌ L-Ribulose  (cytosol)
   Genes: NRG857_00320

98. L-ribulokinase (L-ribulose), EC 2.7.1.16
   ATP + L-Ribulose → ADP + H+ + L-Ribulose 5-phosphate  (cytosol)
   Genes: NRG857_00325

99. 2,3 dioxo-L-gulonate reductase, EC 1.1.1.130
   2,3-Dioxo-L-gulonate + H+ + NADH → 3-Dehydro-L-gulonate + NAD+  (cytosol)
   Genes: NRG857_17800

100. 3-keto-L-gulonate kinase, EC 2.7.1.53
   3-Dehydro-L-gulonate + ATP → 3-keto-L-gulonate-6-phosphate + ADP + H+  (cytosol)
   Genes: NRG857_17830

101. D(-)-tartrate dehydratase, EC 4.2.1.81
   D-tartrate → H2O + Oxaloacetate  (cytosol)
   Genes: NRG857_08075

102. Fructose-1-phosphate kinase, EC 2.7.1.56
   ATP + D-Fructose 1-phosphate → ADP + D-Fructose 1,6-bisphosphate + H+  (cytosol)
   Genes: fruK

103. Glycerol-2-phosphate phosphatase, EC 3.1.3.19
   Glycerol 2-phosphate + H2O → Glycerol + Phosphate  (cytosol)
   Genes: NRG857_12605

104. Glycerol 2-phosphate phosphatase (periplasmic), EC 3.1.3.19
   Glycerol 2-phosphate + H2O → Glycerol + Phosphate  (periplasm)
   Genes: aphA

105. Galactarate dehydratase, EC 4.2.1.42
   D-Galactarate → 5-Dehydro-4-deoxy-D-glucarate + H2O  (cytosol)
   Genes: NRG857_15535

106. 5-dehydro-4-deoxyglucarate aldolase, EC 4.1.2.20
   5-Dehydro-4-deoxy-D-glucarate → 2-Hydroxy-3-oxopropanoate + Pyruvate  (cytosol)
   Genes: NRG857_15525

107. Hydroxypyruvate isomerase, EC 5.3.1.22
   Hydroxypyruvate ⇌ 2-Hydroxy-3-oxopropanoate  (cytosol)
   Genes: NRG857_02405

108. Tartronate semialdehyde reductase, EC 1.1.1.60
   2-Hydroxy-3-oxopropanoate + H+ + NADH ⇌ (R)-Glycerate + NAD+  (cytosol)
   Genes: NRG857_02410 or garR

109. L-galactonate oxidoreductase, EC 1.1.1.
   L-Galactonate + NAD+ → H+ + NADH + D-Tagaturonate  (cytosol)
   Genes: NRG857_22035

110. Glucuronate isomerase (D-galacturonate), EC 5.3.1.12
   D-Galacturonate ⇌ D-Tagaturonate  (cytosol)
   Genes: NRG857_15390

111. Tagaturonate reductase, EC 1.1.1.58
   D-Altronate + NAD+ ⇌ H+ + NADH + D-Tagaturonate  (cytosol)
   Genes: NRG857_07510

112. Galactonate dehydratase, EC 4.2.1.140, 4.2.1.6
   D-Galactonate → 2-Dehydro-3-deoxy-D-galactonate + H2O  (cytosol)
   Genes: NRG857_18390

113. 2-dehydro-3-deoxygalactonokinase, EC 2.7.1.58, 2.7.1.178
   2-Dehydro-3-deoxy-D-galactonate + ATP → 2-Dehydro-3-deoxy-D-galactonate 6-phosphate + ADP + H+  (cytosol)
   Genes: NRG857_18400

114. Aldose-1-epimerase, EC 5.1.3.3
   Beta D-Galactose → D-Galactose  (periplasm)
   Genes: galM

115. Glucarate dehydratase, EC 4.2.1.40
   D-Glucarate → 5-Dehydro-4-deoxy-D-glucarate + H2O  (cytosol)
   Genes: NRG857_13650 or NRG857_13645

116. A-galactosidase (melibiose), EC 3.2.1.22
   H2O + Melibiose → D-Galactose + D-Glucose  (cytosol)
   Genes: NRG857_20665

117. Galactokinase, EC 2.7.1.6
   ATP + D-Galactose ⇌ ADP + Alpha-D-Galactose 1-phosphate + H+  (cytosol)
   Genes: NRG857_10400 or NRG857_03350

118. Galactitol-1-phosphate dehydrogenase, EC 1.1.1.251
   Galactitol 1-phosphate + NAD+ ⇌ H+ + NADH + D-Tagatose 6-phosphate  (cytosol)
   Genes: NRG857_10615

119. Phosphofructokinase, EC 2.7.1.11, 2.7.1.144, 2.7.1.56
   ATP + D-Tagatose 6-phosphate → ADP + H+ + D-Tagatose 1,6-biphosphate  (cytosol)
   Genes: NRG857_19550

120. L-fucose isomerase, EC 5.3.1.3
   L-Fucose ⇌ L-fuculose  (cytosol)
   Genes: fucI

121. L-fuculokinase, EC 2.7.1.51
   ATP + L-fuculose → ADP + L-Fuculose 1-phosphate + H+  (cytosol)
   Genes: NRG857_13730

122. Glucuronate isomerase (D-glucuronate), EC 5.3.1.12
   D-Glucuronate ⇌ D-Fructuronate  (cytosol)
   Genes: NRG857_15390

123. Mannonate oxidoreductase, EC 1.1.1.57
   D-Mannonate + NAD+ ⇌ D-Fructuronate + H+ + NADH  (cytosol)
   Genes: NRG857_21805

124. Hydroxypyruvate reductase (NADH), EC 1.1.1.26, 1.1.1.29, 1.1.1.81
   H+ + Hydroxypyruvate + NADH → (R)-Glycerate + NAD+  (cytosol)
   Genes: NRG857_04980 or NRG857_17690

125. Hydroxypyruvate reductase (NADPH), EC 1.1.1.79, 1.1.1.81
   H+ + Hydroxypyruvate + NADPH → (R)-Glycerate + NADP+  (cytosol)
   Genes: NRG857_04980 or NRG857_17690

126. Acetyl-CoA:hexanoate-CoA transferase, EC 2.8.3.8
   Acetyl-CoA + Hexanoate (n-C6:0) → Acetate + Hexanoyl-CoA (n-C6:0CoA)  (cytosol)
   Genes: NRG857_11270 and NRG857_11275

127. B-galactosidase, EC 3.2.1.23, 3.2.1.108
   H2O + Lactose → D-Galactose + D-Glucose  (cytosol)
   Genes: lacZ

128. B-galactosidase, EC 3.2.1.23, 3.2.1.108
   H2O + Lactose → D-Galactose + D-Glucose  (periplasm)
   Genes: NRG857_10820

129. D-mannonate hydrolyase, EC 4.2.1.8
   D-Mannonate → 2-Dehydro-3-deoxy-D-gluconate + H2O  (cytosol)
   Genes: NRG857_21800

130. 2-Oxobutanoate formate lyase, EC 2.3.1.54
   2-Oxobutanoate + CoA → Formate + Propanoyl-CoA  (cytosol)
   Genes: ((pflA and NRG857_15485) and NRG857_12810) or (pflA and NRG857_15485)

131. Formyl-CoA Transferase, EC 2.8.3.16
   Formyl-CoA(4-) + Oxalate ⇌ Formate + Oxalyl-CoA  (cytosol)
   Genes: NRG857_11930

132. Oxalyl-CoA decarboxylase, EC 4.1.1.8
   H+ + Oxalyl-CoA → CO2 + Formyl-CoA(4-)  (cytosol)
   Genes: NRG857_11925

133. Phosphoglycolate phosphatase, EC 3.1.3.18
   2-Phosphoglycolate + H2O → Glycolate + Phosphate  (cytosol)
   Genes: NRG857_16755

134. Glycolate oxidase
   Glycolate + Ubiquinone-8 → Glyoxylate + Ubiquinol-8  (cytosol)
   Genes: NRG857_14750 and glcF and glcE

135. Glycolate oxidase
   Glycolate + Menaquinone 8 → Glyoxylate + Menaquinol 8  (cytosol)
   Genes: NRG857_14750 and glcF and glcE

136. Glycolate oxidase
   2-Demethylmenaquinone 8 + Glycolate → 2-Demethylmenaquinol 8 + Glyoxylate  (cytosol)
   Genes: NRG857_14750 and glcF and glcE

137. Phytase (periplasm)
   6 H2O + Myo-Inositol hexakisphosphate → Myo-Inositol + 6 Phosphate  (periplasm)
   Genes: NRG857_04465

138. Phosphomannomutase, EC 5.4.2.8
   D-Mannose 1-phosphate ⇌ D-Mannose 6-phosphate  (cytosol)
   Genes: NRG857_10415

139. Mannose 6-phosphate phosphatase
   H2O + D-Mannose 6-phosphate → D-Mannose + Phosphate  (cytosol)
   Genes: NRG857_03685

140. Hexokinase (D-mannose:ATP), EC 2.7.1.1, 2.7.1.7
   ATP + D-Mannose → ADP + H+ + D-Mannose 6-phosphate  (cytosol)

141. Lyxose isomerase, EC 5.3.1.-
   L-Lyxose → L-Xylulose  (cytosol)
   Genes: NRG857_19480

142. L-xylulokinase, EC 2.7.1.53
   ATP + L-Xylulose → ADP + H+ + L-Xylulose 5-phosphate  (cytosol)
   Genes: NRG857_00325 or NRG857_17830

143. Phosphopentomutase 2 (deoxyribose), EC 5.4.2.7
   2-Deoxy-D-ribose 1-phosphate ⇌ 2-Deoxy-D-ribose 5-phosphate  (cytosol)
   Genes: NRG857_22165

144. Deoxyribose-phosphate aldolase, EC 4.1.2.4
   2-Deoxy-D-ribose 5-phosphate → Acetaldehyde + Glyceraldehyde 3-phosphate  (cytosol)
   Genes: NRG857_22155

145. Aldehyde dehydrogenase (acetaldehyde, NADP), EC 1.2.1.4, 1.2.1.-, 1.2.1.5
   Acetaldehyde + H2O + NADP+ → Acetate + 2 H+ + NADPH  (cytosol)
   Genes: NRG857_17850

146. Malate decarboxylating oxidoreductase (decarboxylating), EC 1.1.1.83
   D-Malate + NAD+ → CO2 + NADH + Pyruvate  (cytosol)
   Genes: dmlA

147. Ribose 1-phosphokinase
   ATP + Alpha-D-Ribose 1-phosphate → ADP + H+ + D-Ribose 1,5-bisphosphate  (cytosol)

148. Ribose-1,5-bisphosphokinase, EC 2.7.4.23
   ATP + D-Ribose 1,5-bisphosphate → ADP + 5-Phospho-alpha-D-ribose 1-diphosphate  (cytosol)
   Genes: NRG857_20540

149. Ribose 5-phosphate phosphatase
   H2O + Alpha-D-Ribose 5-phosphate → Phosphate + D-Ribose  (periplasm)
   Genes: aphA

150. L-rhamnose isomerase, EC 5.3.1.14
   L-Rhamnose ⇌ L-Rhamnulose  (cytosol)
   Genes: NRG857_19480

151. Rhamnulokinase, EC 2.7.1.5
   ATP + L-Rhamnulose → ADP + H+ + L-Rhamnulose 1-phosphate  (cytosol)
   Genes: rhaB

152. L(+)-tartrate dehydratase, EC 4.2.1.32
   L-tartrate → H2O + Oxaloacetate  (cytosol)
   Genes: NRG857_15245 and NRG857_15250

153. Taurine dioxygenase, EC 1.14.11.17
   2-Oxoglutarate + O2 + Taurine → Aminoacetaldehyde + CO2 + H+ + Sulfite + Succinate  (cytosol)
   Genes: tauD

154. UDP-N-acetyl-D-galactosamine pyrophosphohydrolase (periplasm), EC 3.6.1.45
   H2O + UDP-N-acetyl-D-galactosamine → N-Acetyl-D-galactosamine 1-phosphate + 2 H+ + UMP  (periplasm)
   Genes: ushA

155. N-acetyl-D-galactosamine 1-phosphatase (periplasm), EC 3.1.3.10
   N-Acetyl-D-galactosamine 1-phosphate + H2O → N-Acetyl-D-galactosamine + Phosphate  (periplasm)

156. Alpha,alpha-trehalase (periplasm), EC 3.2.1.28
   H2O + Trehalose → 2 D-Glucose  (periplasm)
   Genes: treA

157. UDP-N-acetyl-D-glucosamine pyrophosphohydrolase (periplasm), EC 3.6.1.45
   H2O + UDP-N-acetyl-D-glucosamine → N-Acetyl-D-glucosamine 1-phosphate + 2 H+ + UMP  (periplasm)
   Genes: ushA

158. N-acetyl-D-glucosamine 1-phosphatase (periplasm), EC 3.1.3.10
   N-Acetyl-D-glucosamine 1-phosphate + H2O → N-Acetyl-D-glucosamine + Phosphate  (periplasm)

159. UDPgalactose pyrophosphohydrolase, EC 3.6.1.45
   H2O + UDPgalactose → Alpha-D-Galactose 1-phosphate + 2 H+ + UMP  (periplasm)
   Genes: ushA

160. D-galactose 1-phosphatase, EC 3.1.3.94
   Alpha-D-Galactose 1-phosphate + H2O → D-Galactose + Phosphate  (periplasm)
   Genes: NRG857_04860

161. UDPglucose pyrophosphohydrolase, EC 3.6.1.8, 3.6.1.45, 3.6.1.9
   H2O + UDPglucose → D-Glucose 1-phosphate + 2 H+ + UMP  (periplasm)
   Genes: ushA

162. UDP-D-glucuronate pyrophosphohydrolase (periplasm)
   H2O + UDP-D-glucuronate → D-Glucuronate 1-phosphate + 2 H+ + UMP  (periplasm)
   Genes: ushA

163. Glucuronate 1-phosphate phosphatase (periplasm)
   D-Glucuronate 1-phosphate + H2O → D-Glucuronate + Phosphate  (periplasm)

164. Uridine hydrolase, EC 3.2.2.3
   H2O + Uridine → D-Ribose + Uracil  (cytosol)
   Genes: rihB or rihA or NRG857_00145

165. Xylose isomerase, EC 5.3.1.5
   D-Xylose ⇌ D-Xylulose  (cytosol)
   Genes: NRG857_17750

166. Xylulokinase, EC 2.7.1.17
   ATP + D-Xylulose → ADP + H+ + D-Xylulose 5-phosphate  (cytosol)
   Genes: NRG857_00325 or NRG857_17745

167. D Tagatose 1 phosphate kinase
   ATP + D-Tagatose-1-phosphate → ADP + H+ + D-Tagatose 1,6-biphosphate  (cytosol)
   Genes: NRG857_08635

168. Salicin hydrolase, EC 3.2.1.21
   H2O + Salicin → 2-(Hydroxymethyl)phenol + D-Glucose  (cytosol)
   Genes: celA

169. Cellobiose hydrolase, EC 3.2.1.86
   Cellobiose 6 phosphate → D-Glucose 6-phosphate + D-Glucose  (cytosol)
   Genes: celA

170. Cellobiose hydrolase, EC 3.2.1.21, 3.2.1.74
   Cellobiose → 2 D-Glucose  (cytosol)
   Genes: celA

171. Arginine deiminase, EC 3.5.3.6
   L-Arginine + H2O → L-Citrulline + Ammonium  (cytosol)
   Genes: NRG857_21625

172. L-fucose isomerase, EC 5.3.1.3
   D Arabinose ⇌ D-Ribulose  (cytosol)
   Genes: fucI

173. Galactosamine-6-phosphate isomerase
   N Acetyl D galactosamine 6 phosphate → D-Tagatose 6-phosphate  (cytosol)
   Genes: NRG857_15610

174. Chitobiose-6-phosphate hydrolase
   Chitobiose-6-phosphate + H2O → N-Acetyl-D-glucosamine 6-phosphate + N-Acetyl-D-glucosamine  (cytosol)
   Genes: NRG857_08685 Closed in the default model.